MNXR168827: reaction in the MetaNetX namespace

Reaction: (E)-feruloyl-CoA + H2O = H(+) + (E)-ferulate + CoA
Mass and charge balanced.

The same reaction in each source database:
- Rhea 46224: (E)-feruloyl-CoA + H2O = (E)-ferulate + CoA + H(+)
